Reaction: (E)-4-coumarate (MNXM1370019) + NH4(+) (MNXM729302) = L-tyrosine (MNXM76)
Mass and charge balanced.
Compounds:
- (E)-4-coumarate (MNXM1370019; chebi:12876), C9H7O3, charge -1, SMILES O=C([O-])/C=C/C1=CC=C(O)C=C1
- NH4(+) (MNXM729302; chebi:28938), H4N, charge 1, SMILES [H][N+]([H])([H])[H]
- L-tyrosine (MNXM76; chebi:58315), C9H11NO3, charge 0, SMILES [NH3+][C@@H](CC1=CC=C(O)C=C1)C(=O)[O-]

The same reaction in each source database:
- KEGG: L-Tyrosine <=> 4-Coumarate + Ammonia
- MetaCyc: L-tyrosine => 4-coumarate + ammonium
- Rhea: L-tyrosine = (E)-4-coumarate + NH4(+)
- ModelSEED: L-Tyrosine = NH3 + 4-Coumarate
- ModelSEED: L-Tyrosine = 4-Coumarate + NH4+
- VMH: L-tyrosine => Ammonium + trans-4-coumarate

Names: L-tyrosine ammonia-lyase (trans-p-hydroxycinnamate-forming); L-Tyrosine ammonia-lyase; L-phenylalanine(or L-tyrosine):trans-cinnamate(or trans-p-hydroxycinnamate) ammonia-lyase; PTAL; R00737; bifunctional PAL; phenylalanine/tyrosine ammonia-lyase; tyrosine ammonia-lyase
EC numbers: 4.3.1.23 (tyrosine ammonia-lyase); 4.3.1.25 (phenylalanine/tyrosine ammonia-lyase)
Source identifiers: KEGG R00737, MetaCyc RXN-9697, Rhea 24906, ModelSEED rxn00530, ModelSEED rxn47643, VMH TYRAL
MetaNetX MNXR195622
